Organism: Staphylococcus haemolyticus (strain JCSC1435)

Member: Fructose-1,6-bisphosphatase class 3, gene fbp (SH0559), UniProt Q4L907, EC 3.1.3.11
  beta-D-fructose 1,6-bisphosphate + H2O = beta-D-fructose 6-phosphate + phosphate [RHEA:11064]
  Cofactors: Mn(2+)
  Evidence for the pathway: by sequence model
Member: Phosphoenolpyruvate carboxykinase (ATP), gene pckA (SH1137), UniProt Q4L7C9, EC 4.1.1.49
  oxaloacetate + ATP = phosphoenolpyruvate + ADP + CO2 [RHEA:18617]
  Cofactors: Mn(2+)
  Location: Cytoplasm
  Function: Involved in the gluconeogenesis. Catalyzes the conversion of oxaloacetate (OAA) to phosphoenolpyruvate (PEP) through direct phosphoryl transfer between the nucleoside triphosphate and OAA.
  Evidence for the pathway: by sequence model
Member: Glucose-6-phosphate isomerase, gene pgi (SH1988), UniProt Q4L4X8, EC 5.3.1.9
  alpha-D-glucose 6-phosphate = beta-D-fructose 6-phosphate [RHEA:11816]
  Location: Cytoplasm
  Evidence for the pathway: by sequence model
Member: Triosephosphate isomerase, gene tpiA (SH2111), UniProt Q4L4K5, EC 5.3.1.1
  D-glyceraldehyde 3-phosphate = dihydroxyacetone phosphate [RHEA:18585]
  Location: Cytoplasm
  Evidence for the pathway: by sequence model

Pathway: gluconeogenesis (carbohydrate biosynthesis) in Staphylococcus haemolyticus (strain JCSC1435).
